Ortholog: hemolysin II
KEGG ortholog K11032
Symbol: hlyII

[Functional classification]
- KEGG Orthology (KO) > Brite Hierarchies > Protein families: signaling and cellular processes > Transporters
- KEGG Orthology (KO) > Brite Hierarchies > Protein families: signaling and cellular processes > Bacterial toxins
- Transporters > Other transporters > Pores ion channels
- Bacterial toxins > Type II toxins: Membrane damaging toxins > Pore-forming toxins, Beta-pore-forming/Cholesterol-dependent

[Cross-references]
- TC: 1.C.3.2 1.C.3.1

[References]
- Miles G et al. Properties of Bacillus cereus hemolysin II: a heptameric transmembrane pore. Protein Sci 11:1813-24 (2002) doi:10.1110/ps.0204002
- Walker B et al. Functional expression of the alpha-hemolysin of Staphylococcus aureus in intact Escherichia coli and in cell lysates. Deletion of five C-terminal amino acids selectively impairs hemolytic activity. J Biol Chem 267:10902-9 (1992) PMID:1587866
